Organism: Nitrosomonas europaea (strain ATCC 19718 / CIP 103999 / KCTC 2705 / NBRC 14298)

Member: Glucans biosynthesis protein G, gene opgG (NE2437), UniProt Q82SA9
  Location: Periplasm
  Function: Involved in the biosynthesis of osmoregulated periplasmic glucans (OPGs).
Member: Glucans biosynthesis glucosyltransferase H, gene opgH (NE2438), UniProt Q82SA8, EC 2.4.1.-
  Location: Cell inner membrane; Multi-pass membrane protein
  Function: Involved in the biosynthesis of osmoregulated periplasmic glucans (OPGs).
  Evidence for the pathway: by sequence model

Pathway: osmoregulated periplasmic glucan (OPG) biosynthesis (glycan metabolism) in Nitrosomonas europaea (strain ATCC 19718 / CIP 103999 / KCTC 2705 / NBRC 14298).
